Relations of Homo sapiens CCDC85C in Comparative Toxicogenomics Database, through Pathway Commons

CCDC85C is affected by Aflatoxin B2 alpha [PMID 30157460]; Arsenic [PMID 25304211]; Copper [PMID 20971185]; FR900359 [PMID 37730182]; N(alpha)-methyl-L-tryptophan [PMID 31054353]; Resveratrol [PMID 23557933]; aflatoxin B1 [PMID 30157460]; aristolochic acid A [PMID 33212167]; benzo[a]pyrene [PMID 26238291, 27901495, 30157460]; bisphenol A [PMID 31601247]; caffeine [PMID 35688186]; doxorubicin [PMID 29803840]; ivermectin [PMID 32959892]; perfluorononanoic acid [PMID 32588087]; sodium arsenite [PMID 29301061]; valproic acid [PMID 23179753].